Pathway figure: Network analysis of upregulated LXR/RXR activation signaling as revealed by IPA analysis in the proteomic study conducted by Baldan-Martin et al
Paper: Comprehensive Transcriptomic and Proteomic Analysis of Severe Pressure Ulcer Patients Identifies Molecular Signatures Associated with Impaired T Cell Function. Kanhaiya Singh, et al. Biomolecules. 2025 Dec;15(12). PMC12731076, F7
Text mining of the figure suggests these Homo sapiens genes: LCAT, TNF, MSR1, CD36, CD14, MYLIP, IRF3, CP, APOE

Caption: Network analysis of upregulated LXR/RXR activation signaling as revealed by IPA analysis in the proteomic study conducted by Baldan-Martin et al., 2020 [27]. The intensity of the color represents the magnitude of molecules or processes being up- or down-regulated. CP = Canonical Pathways
